MNXR103530: RE1651

Reaction: 2 Aminochrome o-semiquinone + NADP(+) = H(+) + 2 5,6-dihydroxyindole + NADPH
Mass and charge balanced.
Compounds:
- Aminochrome o-semiquinone (MNXM152198; chebi:173245), C8H8NO2, charge 0, SMILES [O]C1=CC2=C(C=C1O)NCC2
- NADP(+) (MNXM5; chebi:58349), C21H25N7O17P3, charge -3, SMILES NC(=O)C1=CC=C[N+]([C@@H]2O[C@H](COP(=O)([O-])OP(=O)([O-])OC[C@H]3O[C@@H](N4C=NC5=C4N=CN=C5N)[C@H](OP(=O)([O-])[O-])[C@@H]3O)[C@@H](O)[C@H]2O)=C1
- H(+) (MNXM1; mnx:PROTON), H, charge 1, SMILES [H+]
- 5,6-dihydroxyindole (MNXM730705; chebi:27404), C8H7NO2, charge 0, SMILES OC1=C(O)C=C2NC=CC2=C1
- NADPH (MNXM738702; chebi:57783), C21H26N7O17P3, charge -4, SMILES NC(=O)C1=CN([C@@H]2O[C@H](COP(=O)([O-])OP(=O)([O-])OC[C@H]3O[C@@H](N4C=NC5=C4N=CN=C5N)[C@H](OP(=O)([O-])[O-])[C@@H]3O)[C@@H](O)[C@H]2O)C=CC1

The same reaction in each source database:
- BiGG RE1651C (RE1651): Nicotinamide adenine dinucleotide phosphate + 2 Aminochrome o-semiquinone = H+ + Nicotinamide adenine dinucleotide phosphate - reduced + 2 Dopaminochrome
- VMH RE1651C: h + Nicotinamide adenine dinucleotide phosphate - reduced + 2 dopaminochrome => Nicotinamide adenine dinucleotide phosphate + 2 aminochrome o-semiquinone
